Organism: Rattus norvegicus (Rat)

Sub-pathway: (S)-3-hydroxy-3-methylglutaryl-CoA from 3-isovaleryl-CoA
Step 1 of 3: Isovaleryl-CoA dehydrogenase, mitochondrial, gene Ivd, UniProt P12007, EC 1.3.8.4, 1.3.8.1
  3-methylbutanoyl-CoA + oxidized [electron-transfer flavoprotein] + H(+) => 3-methylbut-2-enoyl-CoA + reduced [electron-transfer flavoprotein] [RHEA:12276] PMID:6401713
  a short-chain 2,3-saturated fatty acyl-CoA + oxidized [electron-transfer flavoprotein] + H(+) => a short-chain (2E)-enoyl-CoA + reduced [electron-transfer flavoprotein] [RHEA:47196]
  butanoyl-CoA + oxidized [electron-transfer flavoprotein] + H(+) => (2E)-butenoyl-CoA + reduced [electron-transfer flavoprotein] [RHEA:24004]
  pentanoyl-CoA + oxidized [electron-transfer flavoprotein] + H(+) => (2E)-pentenoyl-CoA + reduced [electron-transfer flavoprotein] [RHEA:43456]
  hexanoyl-CoA + oxidized [electron-transfer flavoprotein] + H(+) => (2E)-hexenoyl-CoA + reduced [electron-transfer flavoprotein] [RHEA:43464]
  Cofactors: FAD
  Location: Mitochondrion matrix
Step 2 of 3: Methylcrotonoyl-CoA carboxylase subunit alpha, mitochondrial, gene Mccc1, UniProt Q5I0C3, EC 6.4.1.4
  3-methylbut-2-enoyl-CoA + hydrogencarbonate + ATP = 3-methyl-(2E)-glutaconyl-CoA + ADP + phosphate + H(+) [RHEA:13589]
  Cofactors: biotin
  Location: Mitochondrion matrix
  Function: Biotin-attachment subunit of the 3-methylcrotonyl-CoA carboxylase, an enzyme that catalyzes the conversion of 3-methylcrotonyl-CoA to 3-methylglutaconyl-CoA, a critical step for leucine and isovaleric acid catabolism.
Step 2 of 3: Methylcrotonoyl-CoA carboxylase beta chain, mitochondrial, gene Mccc2, UniProt Q5XIT9, EC 6.4.1.4
  3-methylbut-2-enoyl-CoA + hydrogencarbonate + ATP = 3-methyl-(2E)-glutaconyl-CoA + ADP + phosphate + H(+) [RHEA:13589]
  Location: Mitochondrion matrix
Step 3 of 3: Methylglutaconyl-CoA hydratase, mitochondrial, gene Auh, UniProt F1LU71, EC 4.2.1.18, 4.2.1.56
  3-methyl-(2E)-glutaconyl-CoA + H2O => (3S)-3-hydroxy-3-methylglutaryl-CoA [RHEA:21536]
  itaconyl-CoA + H2O => (3S)-citramalyl-CoA [RHEA:13785] PMID:13783048
  3-methylbut-2-enoyl-CoA + H2O => 3-hydroxyisovaleryl-CoA [RHEA:31079]
  (2E)-glutaconyl-CoA + H2O => (S)-3-hydroxyglutaryl-CoA [RHEA:68456]
  Location: Mitochondrion
  Function: Catalyzes the fifth step in the leucine degradation pathway, the reversible hydration of 3-methylglutaconyl-CoA (3-MG-CoA) to 3-hydroxy-3-methylglutaryl-CoA (HMG-CoA). Can catalyze the reverse reaction but at a much lower rate in vitro. HMG-CoA is then quickly degraded by another enzyme (such as HMG-CoA lyase) to give acetyl-CoA and acetoacetate. Uses other substrates such as (2E)-glutaconyl-CoA efficiently in vitro, and to a lesser extent 3-methylcrotonyl-CoA (3-methyl-(2E)-butenoyl-CoA), crotonyl-CoA ((2E)-butenoyl-CoA) and 3-hydroxybutanoyl-CoA (the missing carboxylate reduces affinity to the active site). Originally it was identified as an RNA-binding protein as it binds to AU-rich elements (AREs) in vitro. AREs direct rapid RNA degradation and mRNA deadenylation (By similarity). Might have itaconyl-CoA hydratase activity, converting itaconyl-CoA into citramalyl-CoA in the C5-dicarboxylate catabolism pathway. The C5-dicarboxylate catabolism pathway is required to detoxify itaconate, an antimicrobial metabolite and immunomodulator produced by macrophages during certain infections, that can act as a vitamin B12-poisoning metabolite (PubMed:13783048).
  Evidence for the pathway: by similarity

Pathway: L-leucine degradation (amino-acid degradation) in Rattus norvegicus (Rat).
